Reactions with no subsystem in Scheffersomyces stipitis (part 2 of 8)
Subsystem of Caspeta2012 - Genome-scale metabolic network of Pichia stipitis (iSS884) (BioModels MODEL1507180022), a genome-scale metabolic model of Scheffersomyces stipitis. It holds 1086 reactions and 806 genes.

129. 4-Trimethylammoniobutanoate,2-oxoglutarate:oxygen oxidoreductase
   2-Oxoglutarate_C5H6O5 + Oxygen_O2 + 4-Trimethylammoniobutanoate_C7H16NO2 → CO2_CO2 + Succinate_C4H6O4 + Carnitine_C7H16NO3  (cytosol)
   Genes: PICST_33061 or PICST_46425

130. Taurine, 2-oxoglutarate:O2 oxidoreductase (sulfite-forming)
   2-Oxoglutarate_C5H6O5 + Oxygen_O2 + Taurine_C2H7NO3S → CO2_CO2 + Succinate_C4H6O4 + Sulfite_H2SO3 + Aminoacetaldehyde_C2H5NO  (cytosol)
   Genes: PICST_28893 or PICST_29419 or PICST_30111 or PICST_33987 or PICST_34605 or PICST_39554 or PICST_43041 or PICST_51444 or PICST_53191

131. hydrogen-sulfide:NADP+ oxidoreductase
   3 NADPH_C21H30N7O17P3 + Sulfite_H2SO3 + 3 H+_H → 3 NADP+_C21H29N7O17P3 + Hydrogen sulfide_H2S + 3 H2O_H2O  (cytosol)
   Genes: PICST_83457 or PICST_67906

132. O3-acetyl-L-serine:hydrogen-sulfide
   O-Acetyl-L-serine_C5H9NO4 + Hydrogen sulfide_H2S → Acetate_C2H4O2 + L-Cysteine_C3H7NO2S  (cytosol)
   Genes: PICST_30734M or PICST_59891

133. L-Cysteine:oxygen oxidoreductase
   Oxygen_O2 + L-Cysteine_C3H7NO2S → 3-Sulfino-L-alanine_C3H7NO4S  (cytosol)
   Genes: PICST_43654

134. 3-Sulfino-L-alanine:2-oxoglutarate aminotransferase
   2-Oxoglutarate_C5H6O5 + 3-Sulfino-L-alanine_C3H7NO4S ⇌ L-Glutamate_C5H9NO4 + 3-Sulfinylpyruvate_C3H4O5S  (cytosol)
   Genes: PICST_66059 or PICST_80440

135. 5-Formiminotetrahydrofolate:L-glutamate N-formiminotransferase
   L-Glutamate_C5H9NO4 + 5-Formiminotetrahydrofolate_C20H24N8O6 ⇌ Tetrahydrofolate_C19H23N7O6 + N-Formimino-L-glutamate_C6H10N2O4  (cytosol)

136. 5,6,7,8-Tetrahydrofolate:NAD+ oxidoreductase
   Tetrahydrofolate_C19H23N7O6 + NAD+_C21H28N7O14P2 ⇌ Dihydrofolate_C19H21N7O6 + NADH_C21H29N7O14P2 + H+_H  (cytosol)
   Genes: PICST_60284 or PICST_38512

137. xylitol:NAD oxidoreductase
   NAD+_C21H28N7O14P2 + Xylitol ⇌ NADH_C21H29N7O14P2 + H+_H + L-Xylulose  (cytosol)

138. L-Arabitol:NAD+ 1-oxidoreductase
   NAD+_C21H28N7O14P2 + L-Arabitol ⇌ NADH_C21H29N7O14P2 + H+_H + L-Arabinose  (cytosol)

139. L-arabinitol:NAD+ 4-oxidoreductase
   NAD+_C21H28N7O14P2 + L-Arabitol ⇌ NADH_C21H29N7O14P2 + H+_H + L-Xylulose  (cytosol)

140. Lactaldehyde:NAD+ 1-oxidoreductase
   NADH_C21H29N7O14P2 + H+_H + Methylglyoxal_C3H4O2 → NAD+_C21H28N7O14P2 + Lactaldehyde_C3H6O2  (cytosol)
   Genes: PICST_48452 or PICST_31015 or PICST_63050 or PICST_88249

141. IMP:NAD+ oxidoreductase
   IMP_C10H13N4O8P + H2O_H2O + NAD+_C21H28N7O14P2 → Xanthosine 5'-phosphate_C10H13N4O9P + NADH_C21H29N7O14P2 + H+_H  (cytosol)
   Genes: PICST_65804

142. Xanthosine-5'-phosphate:L-glutamine amido-ligase (AMP-forming)
   L-Glutamine_C5H10N2O3 + Xanthosine 5'-phosphate_C10H13N4O9P + ATP_C10H16N5O13P3 + H2O_H2O → AMP_C10H14N5O7P + L-Glutamate_C5H9NO4 + GMP_C10H14N5O8P + Diphosphate_P2H4O7  (cytosol)
   Genes: PICST_70121

143. L-Aspartate:2-oxoglutarate aminotransferase
   2-Oxoglutarate_C5H6O5 + L-Aspartate_C4H7NO4 ⇌ L-Glutamate_C5H9NO4 + Oxaloacetate_C4H4O5  (cytosol)
   Genes: PICST_66059 or PICST_80440

144. L-Phenylalanine:2-oxoglutarate aminotransferase
   L-Glutamate_C5H9NO4 + Phenylpyruvate_C9H8O3 ⇌ 2-Oxoglutarate_C5H6O5 + L-Phenylalanine_C9H11NO2  (cytosol)
   Genes: PICST_28702 or PICST_34099 or PICST_66767

145. N6,N6,N6-Trimethyl-L-lysine,2-oxoglutarate:oxygen oxidoreductase
   2-Oxoglutarate_C5H6O5 + Oxygen_O2 + N6,N6,N6-Trimethyl-L-lysine_C9H20N2O2 → CO2_CO2 + Succinate_C4H6O4 + 3-Hydroxy-N6,N6,N6-trimethyl-L-lysine_C9H21N2O3  (cytosol)
   Genes: PICST_46425

146. 3-hydroxy-6-N-trimethyllysine aldolase
   3-Hydroxy-N6,N6,N6-trimethyl-L-lysine_C9H21N2O3 → 4-Trimethylammoniobutanal_C7H16NO + Glycine_C2H5NO2  (cytosol)

147. 4-Trimethylammoniobutanal:NAD+ 1-oxidoreductase
   4-Trimethylammoniobutanal_C7H16NO + H2O_H2O + NAD+_C21H28N7O14P2 → 4-Trimethylammoniobutanoate_C7H16NO2 + NADH_C21H29N7O14P2 + H+_H  (cytosol)
   Genes: PICST_29563

148. Glycerol:NAD+ oxidoreductase
   Glycerol_C3H8O3 + NAD+_C21H28N7O14P2 ⇌ D-Glyceraldehyde_C3H6O3 + NADH_C21H29N7O14P2 + H+_H  (cytosol)
   Genes: PICST_48452 or PICST_31015 or PICST_63050 or PICST_88249

149. 3-sulfolactate:NAD+ oxidoreductase
   3-Sulfopyruvate_C3H4O6S + NADH_C21H29N7O14P2 + H+_H ⇌ 3-Sulfolactate_C3H6O6S + NAD+_C21H28N7O14P2  (cytosol)

150. L-Histidinal:NAD+ oxidoreductase
   L-Histidinal_C6H9N3O + H2O_H2O + NAD+_C21H28N7O14P2 → L-Histidine_C6H9N3O2 + NADH_C21H29N7O14P2 + H+_H  (cytosol)
   Genes: PICST_89228

151. histidine ammonia-lyase
   L-Histidine_C6H9N3O2 → NH3_NH3 + Urocanate_C6H6N2O2  (cytosol)

152. Pyridoxamine-5'-phosphate:oxygen oxidoreductase (deaminating)
   Oxygen_O2 + H2O_H2O + Pyridoxamine phosphate ⇌ H2O2_H2O2 + NH3_NH3 + Pyridoxal phosphate  (cytosol)
   Genes: PICST_50793

153. glutathione:hydrogen-peroxide oxidoreductase
   H2O2_H2O2 + 2 Glutathione_C10H17N3O6S → Glutathione disulfide_C20H32N6O12S2 + 2 H2O_H2O  (cytosol)
   Genes: PICST_52875 or PICST_78456

154. glutathione:NAD+ oxidoreductase
   NADPH_C21H30N7O17P3 + Glutathione disulfide_C20H32N6O12S2 + H+_H → NADP+_C21H29N7O17P3 + 2 Glutathione_C10H17N3O6S  (cytosol)
   Genes: PICST_40145 or PICST_42900

155. glutathione gamma-glutamylaminopeptidase
   Glutathione_C10H17N3O6S + H2O_H2O → L-Glutamate_C5H9NO4 + Cys-Gly_C5H10N2O3S  (cytosol)
   Genes: PICST_58626 or PICST_78698

156. L-Tyrosine:2-oxoglutarate aminotransferase
   L-Glutamate_C5H9NO4 + 3-(4-Hydroxyphenyl)pyruvate_C9H8O4 ⇌ 2-Oxoglutarate_C5H6O5 + L-Tyrosine_C9H11NO3  (cytosol)
   Genes: PICST_28702 or PICST_34099 or PICST_66767

157. flavanone,2-oxoglutarate:oxygen oxidoreductase (3-hydroxylating)
   2-Oxoglutarate_C5H6O5 + Oxygen_O2 + Naringenin_C15H12O5 → CO2_CO2 + Succinate_C4H6O4 + Dihydrokaempferol_C15H12O6  (cytosol)
   Genes: PICST_32280

158. L-Glutamate:NADP+ oxidoreductase (transaminating)
   NADPH_C21H30N7O17P3 + 2-Oxoglutarate_C5H6O5 + L-Glutamine_C5H10N2O3 + H+_H → NADP+_C21H29N7O17P3 + 2 L-Glutamate_C5H9NO4  (cytosol)
   Genes: PICST_87428

159. 4-Aminobutanoate:2-oxoglutarate aminotransferase
   2-Oxoglutarate_C5H6O5 + 4-Aminobutanoate_C4H9NO2 ⇌ L-Glutamate_C5H9NO4 + Succinate semialdehyde_C4H6O3  (cytosol)
   Genes: PICST_46781 or PICST_54153

160. L-Alanine:2-oxoglutarate aminotransferase
   2-Oxoglutarate_C5H6O5 + L-Alanine_C3H7NO2 ⇌ L-Glutamate_C5H9NO4 + Pyruvate_C3H4O3  (cytosol)
   Genes: PICST_70108

161. L-Leucine:2-oxoglutarate aminotransferase
   L-Glutamate_C5H9NO4 + 4-Methyl-2-oxopentanoate_C6H10O3 ⇌ 2-Oxoglutarate_C5H6O5 + L-Leucine_C6H13NO2  (cytosol)
   Genes: PICST_34985 or PICST_84005

162. L-glutamate:NAD+ oxidoreductase (transaminating)
   2-Oxoglutarate_C5H6O5 + L-Glutamine_C5H10N2O3 + NADH_C21H29N7O14P2 + H+_H → 2 L-Glutamate_C5H9NO4 + NAD+_C21H28N7O14P2  (cytosol)
   Genes: PICST_87428

163. L-Valine:2-oxoglutarate aminotransferase
   L-Glutamate_C5H9NO4 + 3-Methyl-2-oxobutanoic acid_C5H8O3 ⇌ 2-Oxoglutarate_C5H6O5 + L-Valine_C5H11NO2  (cytosol)
   Genes: PICST_34985 or PICST_84005

164. L-glutamate:ferredoxin oxidoreductase (transaminating)
   2-Oxoglutarate_C5H6O5 + L-Glutamine_C5H10N2O3 + 2 Reduced ferredoxin + 2 H+_H → 2 L-Glutamate_C5H9NO4 + 2 Oxidized ferredoxin  (cytosol)
   Genes: PICST_87428

165. L-Isoleucine:2-oxoglutarate aminotransferase
   L-Glutamate_C5H9NO4 + (S)-3-Methyl-2-oxopentanoic acid_C6H10O3 ⇌ 2-Oxoglutarate_C5H6O5 + L-Isoleucine_C6H13NO2  (cytosol)
   Genes: PICST_34985 or PICST_84005

166. N6-(L-1,3-Dicarboxypropyl)-L-lysine:NAD+ oxidoreductase
   N6-(L-1,3-Dicarboxypropyl)-L-lysine_C11H20N2O6 + H2O_H2O + NAD+_C21H28N7O14P2 ⇌ 2-Oxoglutarate_C5H6O5 + L-Lysine_C6H14N2O2 + NADH_C21H29N7O14P2 + H+_H  (cytosol)
   Genes: PICST_86170

167. L-erythro-4-Hydroxyglutamate:2-oxoglutarate aminotransferase
   2-Oxoglutarate_C5H6O5 + L-erythro-4-Hydroxyglutamate_C5H9NO5 → L-Glutamate_C5H9NO4 + D-4-Hydroxy-2-oxoglutarate_C5H6O6  (cytosol)
   Genes: PICST_66059 or PICST_80440

168. 3-Phosphoserine:2-oxoglutarate aminotransferase
   L-Glutamate_C5H9NO4 + 3-Phosphonooxypyruvate_C3H5O7P → 2-Oxoglutarate_C5H6O5 + O-Phospho-L-serine_C3H8NO6P  (cytosol)
   Genes: PICST_36392

169. L-Ornithine:2-oxo-acid aminotransferase
   2-Oxoglutarate_C5H6O5 + L-Ornithine_C5H12N2O2 → L-Glutamate_C5H9NO4 + L-Glutamate 5-semialdehyde_C5H9NO3  (cytosol)
   Genes: PICST_77538

170. aromatic-amino-acid transaminase
   L-Glutamate_C5H9NO4 + 4-Methylthio-2-oxobutanoic acid_C5H8O3S → 2-Oxoglutarate_C5H6O5 + L-Methionine_C5H11NO2S  (cytosol)
   Genes: PICST_66767 or PICST_28702 or PICST_34099

171. beta-alanine:2-oxoglutarate aminotransferase
   2-Oxoglutarate_C5H6O5 + beta-Alanine_C3H7NO2 → L-Glutamate_C5H9NO4 + 3-Oxopropanoate_C3H4O3  (cytosol)
   Genes: PICST_46781 or PICST_54153

172. 5-Amino-2-oxopentanoate:2-oxoglutarate aminotransferase
   L-Glutamate_C5H9NO4 + 3-(Imidazol-4-yl)-2-oxopropyl phosphate_C6H9N2O5P → 2-Oxoglutarate_C5H6O5 + L-Histidinol phosphate_C6H12N3O4P  (cytosol)
   Genes: PICST_44612

173. L-Kynurenine:2-oxoglutarate aminotransferase
   2-Oxoglutarate_C5H6O5 + L-Kynurenine_C10H12N2O3 → L-Glutamate_C5H9NO4 + 4-(2-Aminophenyl)-2,4-dioxobutanoate_C10H9NO4  (cytosol)
   Genes: PICST_66767

174. ATP:L-glutamate 5-phosphotransferase
   L-Glutamate_C5H9NO4 + ATP_C10H16N5O13P3 → L-Glutamyl 5-phosphate_C5H10NO7P + ADP_C10H15N5O10P2  (cytosol)
   Genes: PICST_29301

175. L-Glutamate-5-semialdehyde:NADP+ 5-oxidoreductase (phosphorylationg)
   NADPH_C21H30N7O17P3 + L-Glutamyl 5-phosphate_C5H10NO7P + H+_H → NADP+_C21H29N7O17P3 + L-Glutamate 5-semialdehyde_C5H9NO3 + Orthophosphate_H3PO4  (cytosol)
   Genes: PICST_90997

176. Non enzymatic
   L-Glutamate 5-semialdehyde_C5H9NO3 ⇌ (S)-1-Pyrroline-5-carboxylate_C5H7NO2 + H2O_H2O  (cytosol)

177. L-Proline:NADP+ 5-oxidoreductase
   (S)-1-Pyrroline-5-carboxylate_C5H7NO2 + NADH_C21H29N7O14P2 + H+_H → L-Proline_C5H9NO2 + NAD+_C21H28N7O14P2  (cytosol)
   Genes: PICST_35750

178. L-Proline:tRNA(Pro) ligase (AMP-forming)
   L-Proline_C5H9NO2 + tRNA(Pro) + ATP_C10H16N5O13P3 → AMP_C10H14N5O7P + L-Prolyl-tRNA(Pro) + Diphosphate_P2H4O7  (cytosol)
   Genes: PICST_50946 or PICST_84407

179. GMP:diphosphate 5-phospho-alpha-D-ribosyltransferase
   5-Phospho-alpha-D-ribose 1-diphosphate_C5H13O14P3 + Guanine_C5H5N5O ⇌ GMP_C10H14N5O8P + Diphosphate_P2H4O7  (cytosol)
   Genes: PICST_29461

180. ATP:GMP phosphotransferase
   GMP_C10H14N5O8P + ATP_C10H16N5O13P3 ⇌ GDP_C10H15N5O11P2 + ADP_C10H15N5O10P2  (cytosol)
   Genes: PICST_72675

181. 2'-Deoxyguanosine 5'-diphosphate:oxidized-thioredoxin
   GDP_C10H15N5O11P2 + Thioredoxin_C10H14N4O4S2R4 → Thioredoxin disulfide_C10H12N4O4S2R4 + dGDP_C10H15N5O10P2 + H2O_H2O  (cytosol)
   Genes: PICST_29856 and PICST_70259 and PICST_75662

182. ATP:dGDP phosphotransferase
   dGDP_C10H15N5O10P2 + ATP_C10H16N5O13P3 ⇌ dGTP_C10H16N5O13P3 + ADP_C10H15N5O10P2  (cytosol)
   Genes: PICST_67856

183. 2'-Deoxyguanosine 5'-triphosphate diphosphohydrolase
   dGTP_C10H16N5O13P3 + H2O_H2O → dGMP_C10H14N5O7P + Diphosphate_P2H4O7  (cytosol)
   Genes: PICST_69362

184. ATP:dGMP phosphotransferase
   dGMP_C10H14N5O7P + ATP_C10H16N5O13P3 ⇌ dGDP_C10H15N5O10P2 + ADP_C10H15N5O10P2  (cytosol)
   Genes: PICST_72675

185. ATP:D-galactose 1-phosphotransferase
   ATP_C10H16N5O13P3 + D-Galactose ⇌ ADP_C10H15N5O10P2 + alpha-D-Galactose 1-phosphate  (cytosol)
   Genes: PICST_82625

186. ATP:myo-inositol 1-phosphotransferase
   ATP_C10H16N5O13P3 + myo-Inositol_C6H12O6 ⇌ ADP_C10H15N5O10P2 + Inositol 1-phosphate_C6H13O9P  (cytosol)

187. ATP:[isocitrate dehydrogenase (NADP+)] phosphotransferase
   ATP_C10H16N5O13P3 + [Isocitrate dehydrogenase (NADP+)]_C4H6N2O3R2 ⇌ ADP_C10H15N5O10P2 + [Isocitrate dehydrogenase (NADP+)] phosphate_C4H7N2O6PR2  (cytosol)

188. ATP:polyphosphate phosphotransferase
   5.4 ATP_C10H16N5O13P3 + 5.4 Orthophosphate_H3PO4 ⇌ 5.4 ADP_C10H15N5O10P2 + Polyphosphate530  (cytosol)
   Genes: PICST_47340 or PICST_33877 or PICST_83565 or PICST_33877 or PICST_83565

189. ATP:polyphosphate phosphotransferase
   24.5 ATP_C10H16N5O13P3 + 24.5 Orthophosphate_H3PO4 ⇌ 24.5 ADP_C10H15N5O10P2 + Polyphosphate2400  (cytosol)
   Genes: PICST_47340 or PICST_33877 or PICST_83565 or PICST_33877 or PICST_83565

190. ATP:polyphosphate phosphotransferase
   66.3 ATP_C10H16N5O13P3 + 66.3 Orthophosphate_H3PO4 ⇌ 66.3 ADP_C10H15N5O10P2 + Polyphosphate6500  (cytosol)
   Genes: PICST_47340 or PICST_33877 or PICST_83565 or PICST_33877 or PICST_83565

191. ATP:polyphosphate phosphotransferase
   313 ATP_C10H16N5O13P3 + 313 Orthophosphate_H3PO4 ⇌ 313 ADP_C10H15N5O10P2 + Polyphosphate30700  (cytosol)
   Genes: PICST_47340 or PICST_33877 or PICST_83565 or PICST_33877 or PICST_83565

192. ATP:CMP phosphotransferase
   CMP_C9H14N3O8P + ATP_C10H16N5O13P3 ⇌ CDP_C9H15N3O11P2 + ADP_C10H15N5O10P2  (cytosol)
   Genes: PICST_90609

193. 2'-Deoxycytidine diphosphate:oxidized-thioredoxin 2'-oxidoreductase
   Thioredoxin_C10H14N4O4S2R4 + CDP_C9H15N3O11P2 → Thioredoxin disulfide_C10H12N4O4S2R4 + dCDP_C9H15N3O10P2 + H2O_H2O  (cytosol)
   Genes: PICST_29856 and PICST_70259 and PICST_75662

194. ATP:dCMP phosphotransferase
   dCMP_C9H14N3O7P + ATP_C10H16N5O13P3 ⇌ dCDP_C9H15N3O10P2 + ADP_C10H15N5O10P2  (cytosol)
   Genes: PICST_90609

195. ATP:dCDP phosphotransferase
   dCDP_C9H15N3O10P2 + ATP_C10H16N5O13P3 ⇌ dCTP_C9H16N3O13P3 + ADP_C10H15N5O10P2  (cytosol)
   Genes: PICST_67856

196. ATP:UMP phosphotransferase
   UMP_C9H13N2O9P + ATP_C10H16N5O13P3 ⇌ ADP_C10H15N5O10P2 + UDP_C9H14N2O12P2  (cytosol)
   Genes: PICST_90609 or PICST_53211

197. ATP:GDP phosphotransferase
   GDP_C10H15N5O11P2 + ATP_C10H16N5O13P3 ⇌ GTP_C10H16N5O14P3 + ADP_C10H15N5O10P2  (cytosol)
   Genes: PICST_67856

198. GTP:cytidine 5'-phosphotransferase
   GTP_C10H16N5O14P3 + Cytidine_C9H13N3O5 → GDP_C10H15N5O11P2 + CMP_C9H14N3O8P  (cytosol)
   Genes: PICST_81319

199. GDP:D-mannose-1-phosphate guanylyltransferase
   GDP_C10H15N5O11P2 + D-Mannose 1-phosphate_C6H13O9P ⇌ GDP-mannose_C16H25N5O16P2 + Orthophosphate_H3PO4  (cytosol)
   Genes: PICST_74665

200. DPM1
   GDP-mannose_C16H25N5O16P2 + Dolichyl phosphate → GDP_C10H15N5O11P2 + Dolichyl phosphate D-mannose  (cytosol)

201. GDP phosphohydrolase
   GDP_C10H15N5O11P2 + H2O_H2O → GMP_C10H14N5O8P + Orthophosphate_H3PO4  (cytosol)
   Genes: PICST_75213 or PICST_85565

202. Guanosine 5'-monophosphate phosphohydrolase
   GMP_C10H14N5O8P + H2O_H2O → Guanosine_C10H13N5O5 + Orthophosphate_H3PO4  (cytosol)
   Genes: PICST_32593 or PICST_47650

203. guanosine:orthophosphate ribosyltransferase
   Guanosine_C10H13N5O5 + Orthophosphate_H3PO4 ⇌ alpha-D-Ribose 1-phosphate_C5H11O8P + Guanine_C5H5N5O  (cytosol)

204. Nicotinate D-ribonucleoside:orthophosphate ribosyltransferase
   Orthophosphate_H3PO4 + Nicotinate D-ribonucleoside_C11H14NO6 ⇌ alpha-D-Ribose 1-phosphate_C5H11O8P + Nicotinate_C6H5NO2 + H+_H  (cytosol)

205. inosine:phosphate alpha-D-ribosyltransferase
   Inosine_C10H12N4O5 + Orthophosphate_H3PO4 ⇌ alpha-D-Ribose 1-phosphate_C5H11O8P + Hypoxanthine_C5H4N4O  (cytosol)

206. Adenosine:phosphate alpha-D-ribosyltransferase
   Adenosine_C10H13N5O4 + Orthophosphate_H3PO4 ⇌ alpha-D-Ribose 1-phosphate_C5H11O8P + Adenine_C5H5N5  (cytosol)

207. D-Ribose 1,5-phosphomutase
   alpha-D-Ribose 1-phosphate_C5H11O8P ⇌ D-Ribose 5-phosphate_C5H11O8P  (cytosol)
   Genes: PICST_77218 or PICST_91072

208. Deoxyadenosine:orthophosphate ribosyltransferase
   Deoxyadenosine_C10H13N5O3 + Orthophosphate_H3PO4 ⇌ Adenine_C5H5N5 + 2-Deoxy-D-ribose 1-phosphate_C5H11O7P  (cytosol)

209. Deoxyguanosine:orthophosphate ribosyltransferase
   Deoxyguanosine_C10H13N5O4 + Orthophosphate_H3PO4 ⇌ Guanine_C5H5N5O + 2-Deoxy-D-ribose 1-phosphate_C5H11O7P  (cytosol)

210. Guanine aminohydrolase
   Guanine_C5H5N5O + H2O_H2O → NH3_NH3 + Xanthine_C5H4N4O2  (cytosol)
   Genes: PICST_36448

211. Pyridoxamine:oxygen oxidoreductase (deaminating)
   Oxygen_O2 + H2O_H2O + Pyridoxamine ⇌ H2O2_H2O2 + NH3_NH3 + Pyridoxal  (cytosol)
   Genes: PICST_50793

212. Pyridoxine 5-phosphate:oxygen oxidoreductase
   Oxygen_O2 + Pyridoxine phosphate ⇌ H2O2_H2O2 + Pyridoxal phosphate  (cytosol)
   Genes: PICST_50793

213. Pyridoxine:oxygen oxidoreductase (deaminating)
   Oxygen_O2 + Pyridoxine ⇌ H2O2_H2O2 + Pyridoxal  (cytosol)
   Genes: PICST_50793

214. Nicotinamide amidohydrolase
   H2O_H2O + Nicotinamide_C6H6N2O ⇌ NH3_NH3 + Nicotinate_C6H5NO2  (cytosol)

215. 5-Formiminotetrahydrofolate ammonia-lyase (cyclizing)
   5-Formiminotetrahydrofolate_C20H24N8O6 + H+_H ⇌ NH3_NH3 + 5,10-Methenyltetrahydrofolate_C20H22N7O6  (cytosol)

216. L-cystathionine cysteine-lyase (deaminating; 2-oxobutanoate-forming)
   L-Cystathionine_C7H14N2O4S + H2O_H2O ⇌ NH3_NH3 + 2-Oxobutanoate_C4H6O3 + L-Cysteine_C3H7NO2S  (cytosol)
   Genes: PICST_77247

217. L-Glutamate:ammonia ligase (ADP-forming)
   L-Glutamate_C5H9NO4 + NH3_NH3 + ATP_C10H16N5O13P3 → L-Glutamine_C5H10N2O3 + ADP_C10H15N5O10P2 + Orthophosphate_H3PO4  (cytosol)
   Genes: PICST_68474

218. Transferases
   L-Glutamine_C5H10N2O3 + N-(5'-Phospho-D-1'-ribulosylformimino)-5-amino-1-(5''-phospho-D- ribosyl)-4-imidazolecarboxamide_C15H25N5O15P2 → L-Glutamate_C5H9NO4 + 1-(5'-Phosphoribosyl)-5-amino-4-imidazolecarboxamide_C9H15N4O8P + D-erythro-1-(Imidazol-4-yl)glycerol 3-phosphate_C6H11N2O6P  (cytosol)
   Genes: PICST_65481

219. L-glutamate 1-carboxy-lyase (4-aminobutanoate-forming)
   L-Glutamate_C5H9NO4 → CO2_CO2 + 4-Aminobutanoate_C4H9NO2  (cytosol)
   Genes: PICST_40180 or PICST_55334 or PICST_87778

220. 4-aminobutanal:NAD+ 1-oxidoreductase
   4-Aminobutyraldehyde_C4H9NO + H2O_H2O + NAD+_C21H28N7O14P2 ⇌ 4-Aminobutanoate_C4H9NO2 + NADH_C21H29N7O14P2 + H+_H  (cytosol)
   Genes: PICST_29563

221. L-Homoserine:NAD+ oxidoreductase
   L-Aspartate 4-semialdehyde_C4H7NO3 + NADH_C21H29N7O14P2 + H+_H → L-Homoserine_C4H9NO3 + NAD+_C21H28N7O14P2  (cytosol)
   Genes: PICST_57619

222. Acetyl-CoA:L-homoserine O-acetyltransferase
   L-Homoserine_C4H9NO3 + Acetyl-CoA_C23H38N7O17P3S → O-Acetyl-L-homoserine_C6H11NO4 + CoA_C21H36N7O16P3S  (cytosol)
   Genes: PICST_30795 or PICST_76901

223. O-Acetyl-L-homoserine succinate-lyase (adding cysteine)
   L-Cysteine_C3H7NO2S + O-Acetyl-L-homoserine_C6H11NO4 → Acetate_C2H4O2 + L-Cystathionine_C7H14N2O4S  (cytosol)
   Genes: PICST_36608 or PICST_59680

224. L-cystathionine L-homocysteine-lyase (deaminating; pyruvate-forming)
   L-Cystathionine_C7H14N2O4S + H2O_H2O → NH3_NH3 + L-Homocysteine_C4H9NO2S + Pyruvate_C3H4O3  (cytosol)
   Genes: PICST_54505

225. UTP:ammonia ligase (ADP-forming)
   NH3_NH3 + ATP_C10H16N5O13P3 + UTP_C9H15N2O15P3 → CTP_C9H16N3O14P3 + ADP_C10H15N5O10P2 + Orthophosphate_H3PO4  (cytosol)
   Genes: PICST_78143

226. CTP:dolichol O-phosphotransferase
   CTP_C9H16N3O14P3 + Dolichol → CDP_C9H15N3O11P2 + Dolichyl phosphate  (cytosol)
   Genes: PICST_58284

227. ATP:CDP phosphotransferase
   CDP_C9H15N3O11P2 + ATP_C10H16N5O13P3 ⇌ CTP_C9H16N3O14P3 + ADP_C10H15N5O10P2  (cytosol)
   Genes: PICST_67856

228. CTP:ethanolamine-phosphate cytidylyltransferase
   CTP_C9H16N3O14P3 + Ethanolamine phosphate_C2H8NO4P → CDP-ethanolamine_C11H20N4O11P2 + Diphosphate_P2H4O7  (cytosol)
   Genes: PICST_76493

229. CDPethanolamine:1,2-diacylglycerol ethanolaminephosphotransferase
   1,2-Diacyl-sn-glycerol_C5H6O5R2 + CDP-ethanolamine_C11H20N4O11P2 → CMP_C9H14N3O8P + Phosphatidylethanolamine_C7H12NO8PR2  (cytosol)
   Genes: PICST_40464

230. CDP-choline:N-acylsphingosine cholinephosphotransferase
   CDP-choline_C14H26N4O11P2 + N-Acylsphingosine_C19H36NO3R ⇌ CMP_C9H14N3O8P + Sphingomyelin_C24H49N2O6PR  (cytosol)

231. CDP-diacylglycerol:L-serine 3-phosphatidyltransferase
   L-Serine_C3H7NO3 + CDP-diacylglycerol_C14H19N3O15P2R2 ⇌ CMP_C9H14N3O8P + Phosphatidylserine_C8H12NO10PR2  (cytosol)
   Genes: PICST_51913

232. Cytidine-5'-monophosphate phosphohydrolase
   CMP_C9H14N3O8P + H2O_H2O → Cytidine_C9H13N3O5 + Orthophosphate_H3PO4  (cytosol)
   Genes: PICST_32593 or PICST_47650

233. ATP:cytidine 5'-phosphotransferase
   Cytidine_C9H13N3O5 + ATP_C10H16N5O13P3 → CMP_C9H14N3O8P + ADP_C10H15N5O10P2  (cytosol)
   Genes: PICST_81319

234. ATP:UDP phosphotransferase
   ATP_C10H16N5O13P3 + UDP_C9H14N2O12P2 ⇌ ADP_C10H15N5O10P2 + UTP_C9H15N2O15P3  (cytosol)
   Genes: PICST_67856

235. ATP:dTDP phosphotransferase
   dTDP_C10H16N2O11P2 + ATP_C10H16N5O13P3 ⇌ dTTP_C10H17N2O14P3 + ADP_C10H15N5O10P2  (cytosol)
   Genes: PICST_67856

236. ATP:dTMP phosphotransferase
   dTMP_C10H15N2O8P + ATP_C10H16N5O13P3 ⇌ dTDP_C10H16N2O11P2 + ADP_C10H15N5O10P2  (cytosol)
   Genes: PICST_53211

237. ADP:ATP adenylyltransferase
   ATP_C10H16N5O13P3 + ADP_C10H15N5O10P2 → P1,P4-Bis(5'-adenosyl) tetraphosphate_C20H28N10O19P4 + Orthophosphate_H3PO4  (cytosol)
   Genes: PICST_48616

238. P1,P4-bis(5'-adenosyl)-tetraphosphate nucleotidebisphosphohydrolase
   P1,P4-Bis(5'-adenosyl) tetraphosphate_C20H28N10O19P4 + H2O_H2O → 2 ADP_C10H15N5O10P2  (cytosol)
   Genes: PICST_62390

239. Tetrahydrofolate:L-glutamate gamma-ligase (ADP-forming)
   L-Glutamate_C5H9NO4 + Tetrahydrofolate_C19H23N7O6 + ATP_C10H16N5O13P3 ⇌ Tetrahydrofolyl-[Glu](2)_C24H30N8O9 + ADP_C10H15N5O10P2 + Orthophosphate_H3PO4  (cytosol)
   Genes: PICST_47181 or PICST_71737

240. 1-(5-Phosphoribosyl)-5-amino-4-carboxyimidazole:L-aspartate ligase
   L-Aspartate_C4H7NO4 + 1-(5-Phospho-D-ribosyl)-5-amino-4-imidazolecarboxylate_C9H14N3O9P + ATP_C10H16N5O13P3 ⇌ 1-(5'-Phosphoribosyl)-5-amino-4-(N-succinocarboxamide)-imidazole_C13H19N4O12P + ADP_C10H15N5O10P2 + Orthophosphate_H3PO4  (cytosol)
   Genes: PICST_49451

241. 1-(5'-Phosphoribosyl)-5-amino-4-(N-succinocarboxamide)-imidazole
   1-(5'-Phosphoribosyl)-5-amino-4-(N-succinocarboxamide)-imidazole_C13H19N4O12P ⇌ Fumarate_C4H4O4 + 1-(5'-Phosphoribosyl)-5-amino-4-imidazolecarboxamide_C9H15N4O8P  (cytosol)
   Genes: PICST_84718

242. (S)-malate hydro-lyase (fumarate-forming)
   (S)-Malate_C4H6O5 ⇌ Fumarate_C4H4O4 + H2O_H2O  (cytosol)
   Genes: PICST_74587 or PICST_85745

243. hypoxanthine:NAD+ oxidoreductase
   Hypoxanthine_C5H4N4O + H2O_H2O + NAD+_C21H28N7O14P2 → Xanthine_C5H4N4O2 + NADH_C21H29N7O14P2 + H+_H  (cytosol)

244. xanthine:NAD+ oxidoreductase
   Xanthine_C5H4N4O2 + H2O_H2O + NAD+_C21H28N7O14P2 → Urate_C5H4N4O3 + NADH_C21H29N7O14P2 + H+_H  (cytosol)

245. Urate:oxygen oxidoreductase
   Oxygen_O2 + Urate_C5H4N4O3 + H2O_H2O → H2O2_H2O2 + 5-Hydroxyisourate_C5H4N4O4  (cytosol)
   Genes: PICST_40781

246. 5-hydroxyisourate amidohydrolase
   5-Hydroxyisourate_C5H4N4O4 + H2O_H2O → 5-Hydroxy-2-oxo-4-ureido-2,5-dihydro-1H-imidazole-5-carboxylate_C5H6N4O5  (cytosol)

247. (S)-malate:NAD+ oxidoreductase
   NAD+_C21H28N7O14P2 + (S)-Malate_C4H6O5 ⇌ NADH_C21H29N7O14P2 + H+_H + Oxaloacetate_C4H4O5  (cytosol)
   Genes: PICST_40132 or PICST_66451 or PICST_78343

248. Ribitol:NAD+ 2-oxidoreductase
   NAD+_C21H28N7O14P2 + Ribitol ⇌ NADH_C21H29N7O14P2 + H+_H + D-Ribulose  (cytosol)
   Genes: PICST_53846 or PICST_80053

249. sn-Glycerol-3-phosphate:NAD+ 2-oxidoreductase
   Glycerone phosphate_C3H7O6P + NADH_C21H29N7O14P2 + H+_H → sn-Glycerol 3-phosphate_C3H9O6P + NAD+_C21H28N7O14P2  (cytosol)
   Genes: PICST_83071

250. acyl-CoA:sn-glycerol-3-phosphate 1-O-acyltransferase
   0.167 Palmitoyl-CoA_C37H66N7O17P3S + 0.3415 (9Z)-Octadecenoyl-CoA_C39H68N7O17P3S + 0.293 (9Z,12Z)-Octadecadienoyl-CoA_C39H66N7O17P3S + 0.1265 (9Z,12Z,15Z)-Octadecatrienoyl-CoA_C39H64N7O17P3S + 0.0305 Stearoyl-CoA_C39H70N7O17P3S + sn-Glycerol 3-phosphate_C3H9O6P → 1-Acyl-sn-glycerol 3-phosphate_C4H8O7PR + CoA_C21H36N7O16P3S  (cytosol)
   Genes: PICST_45343 or PICST_81897

251. acyl-CoA:1-acyl-sn-glycerol-3-phosphate 2-O-acyltransferase
   0.167 Palmitoyl-CoA_C37H66N7O17P3S + 0.3415 (9Z)-Octadecenoyl-CoA_C39H68N7O17P3S + 0.293 (9Z,12Z)-Octadecadienoyl-CoA_C39H66N7O17P3S + 0.1265 (9Z,12Z,15Z)-Octadecatrienoyl-CoA_C39H64N7O17P3S + 0.0305 Stearoyl-CoA_C39H70N7O17P3S + 1-Acyl-sn-glycerol 3-phosphate_C4H8O7PR → 1,2-Diacyl-sn-glycerol 3-phosphate_C5H7O8PR2 + CoA_C21H36N7O16P3S  (cytosol)
   Genes: PICST_77657

252. acyl-CoA:1,2-diacyl-sn-glycerol O-acyltransferase
   0.167 Palmitoyl-CoA_C37H66N7O17P3S + 0.3415 (9Z)-Octadecenoyl-CoA_C39H68N7O17P3S + 0.293 (9Z,12Z)-Octadecadienoyl-CoA_C39H66N7O17P3S + 0.1265 (9Z,12Z,15Z)-Octadecatrienoyl-CoA_C39H64N7O17P3S + 0.0305 Stearoyl-CoA_C39H70N7O17P3S + 1,2-Diacyl-sn-glycerol 3-phosphate_C5H7O8PR2 → Triacylglycerol_C6H5O6R3 + CoA_C21H36N7O16P3S  (cytosol)
   Genes: PICST_33115

253. triacylglycerol acylhydrolase
   Triacylglycerol_C6H5O6R3 + H2O_H2O → 0.1265 (9Z,12Z,15Z)-Octadecatrienoic acid_C18H30O2 + 0.167 Hexadecanoic acid_C16H32O2 + 0.0305 Octadecanoic acid_C18H36O2 + 0.3415 (9Z)-Octadecenoic acid_C18H34O2 + 0.293 (9Z,12Z)-Octadecadienoic acid_C18H32O2 + 1,2-Diacyl-sn-glycerol 3-phosphate  (cytosol)
   Genes: PICST_59048

254. Oxidoreductases
   Oxygen_O2 + (9Z,12Z,15Z)-Octadecatrienoic acid_C18H30O2 → 2 H2O_H2O + Stearidonic acid_C18H28O2  (cytosol)
   Genes: PICST_72518 or PICST_81126

255. Hypoxanthine:oxygen oxidoreductase
   Oxygen_O2 + Hypoxanthine_C5H4N4O + H2O_H2O → H2O2_H2O2 + Xanthine_C5H4N4O2  (cytosol)

256. glycolaldehyde:NAD+ oxidoreductase
   Glycolaldehyde_C2H4O2 + H2O_H2O + NAD+_C21H28N7O14P2 → Glycolate_C2H4O3 + NADH_C21H29N7O14P2 + H+_H  (cytosol)

257. Glycolate:oxygen 2-oxidoreductase
   Glycolate_C2H4O3 + Oxygen_O2 → H2O2_H2O2 + Glyoxylate_C2H2O3  (cytosol)

258. acetyl-CoA:glyoxylate C-acetyltransferase (thioester-hydrolysing,
   H2O_H2O + Acetyl-CoA_C23H38N7O17P3S + Glyoxylate_C2H2O3 → CoA_C21H36N7O16P3S + (S)-Malate_C4H6O5  (cytosol)
   Genes: PICST_90814

259. 2-oxoadipate dehydrogenase complex
   2-Oxoadipate_C6H8O5 + NAD+_C21H28N7O14P2 + CoA_C21H36N7O16P3S → CO2_CO2 + Glutaryl-CoA_C26H42N7O19P3S + NADH_C21H29N7O14P2 + H+_H  (cytosol)
   Genes: PICST_79721

260. Glutaryl-CoA:(acceptor) 2,3-oxidoreductase
   Glutaryl-CoA_C26H42N7O19P3S + NAD+_C21H28N7O14P2 → CO2_CO2 + Crotonoyl-CoA_C25H40N7O17P3S + NADH_C21H29N7O14P2 + H+_H  (cytosol)

261. (S)-3-Hydroxybutanoyl-CoA hydro-lyase
   Crotonoyl-CoA_C25H40N7O17P3S + H2O_H2O → (S)-3-Hydroxybutanoyl-CoA_C25H42N7O18P3S  (cytosol)
   Genes: PICST_30193 and PICST_32846

262. (S)-3-Hydroxybutanoyl-CoA:NAD+ oxidoreductase
   (S)-3-Hydroxybutanoyl-CoA_C25H42N7O18P3S + NAD+_C21H28N7O14P2 → Acetoacetyl-CoA_C25H40N7O18P3S + NADH_C21H29N7O14P2 + H+_H  (cytosol)
   Genes: PICST_79198 or PICST_38255 or PICST_86346

263. Acetyl-CoA:acetyl-CoA C-acetyltransferase
   Acetoacetyl-CoA_C25H40N7O18P3S + CoA_C21H36N7O16P3S → 2 Acetyl-CoA_C23H38N7O17P3S  (cytosol)
   Genes: PICST_55180 or PICST_67034 or PICST_79854

264. D-citramalate synthase
   H2O_H2O + Pyruvate_C3H4O3 + Acetyl-CoA_C23H38N7O17P3S → (R)-2-Methylmalate_C5H8O5 + CoA_C21H36N7O16P3S  (cytosol)

265. (R)-2-Methylmalate hydro-lyase
   (R)-2-Methylmalate_C5H8O5 → 2-Methylmaleate_C5H6O4 + H2O_H2O  (cytosol)

266. 3-isopropylmalate/(R)-2-methylmalate dehydratase
   2-Methylmaleate_C5H6O4 + H2O_H2O → D-erythro-3-Methylmalate_C5H8O5  (cytosol)

267. (2R,3S)-3-methylmalate:NAD+ oxidoreductase
   D-erythro-3-Methylmalate_C5H8O5 + NAD+_C21H28N7O14P2 → CO2_CO2 + 2-Oxobutanoate_C4H6O3 + NADH_C21H29N7O14P2 + H+_H  (cytosol)
   Genes: PICST_68561

268. 3-Isopropylmalate:NAD+ oxidoreductase
   (2R,3S)-3-Isopropylmalate_C7H12O5 + NAD+_C21H28N7O14P2 ⇌ (2S)-2-Isopropyl-3-oxosuccinate_C7H10O5 + NADH_C21H29N7O14P2 + H+_H  (cytosol)
   Genes: PICST_68561

269. (2S)-2-Isopropyl-3-oxosuccinate
   (2S)-2-Isopropyl-3-oxosuccinate_C7H10O5 → CO2_CO2 + 4-Methyl-2-oxopentanoate_C6H10O3  (cytosol)

270. (1R,2S)-1-hydroxybutane-1,2,4-tricarboxylate:NAD+ oxidoreductase
   Homoisocitrate_C7H10O7 + NAD+_C21H28N7O14P2 ⇌ Oxaloglutarate_C7H8O7 + NADH_C21H29N7O14P2 + H+_H  (cytosol)
   Genes: PICST_50442

271. nitric oxide, NAD(P)H2:oxygen oxidoreductase
   2 Oxygen_O2 + 2 Nitric oxide_NO + NADH_C21H29N7O14P2 + H+_H ⇌ NAD+_C21H28N7O14P2 + 2 Nitrate_HNO3  (cytosol)
   Genes: PICST_88330

272. L-Histidinol:NAD+ oxidoreductase
   L-Histidinol_C6H11N3O + NAD+_C21H28N7O14P2 → L-Histidinal_C6H9N3O + NADH_C21H29N7O14P2 + H+_H  (cytosol)
   Genes: PICST_89228

273. 4-hydroxyphenylacetate,NADH:oxygen oxidoreductase
   Oxygen_O2 + 4-Hydroxyphenylacetate_C8H8O3 + NADH_C21H29N7O14P2 + H+_H → Homogentisate_C8H8O4 + H2O_H2O + NAD+_C21H28N7O14P2  (cytosol)

274. Homogentisate:oxygen 1,2-oxidoreductase (decyclizing)
   Oxygen_O2 + Homogentisate_C8H8O4 ⇌ 4-Maleylacetoacetate_C8H8O6  (cytosol)

275. 4-Maleylacetoacetate cis-trans-isomerase
   4-Maleylacetoacetate_C8H8O6 ⇌ 4-Fumarylacetoacetate_C8H8O6  (cytosol)

276. 4-fumarylacetoacetate fumarylhydrolase
   4-Fumarylacetoacetate_C8H8O6 + H2O_H2O → Fumarate_C4H4O4 + Acetoacetate_C4H6O3  (cytosol)
   Genes: PICST_80437